brca1 dependent ub ligase activity

Organism: Homo sapiens
Source: BioCarta (as imported by the Pathway Interaction Database) bard1pathway2

Outcomes:
- protein ubiquitination: activated by: BRCA1/BARD1
- DNA repair: activated by: FA complex/FANCD2/ubiquitin

Steps (the source gives no order; links and order are inferred where one step's product is used by another):

Step 1. Gene expression
Product: FA complex
Compartment: cytoplasm
Activated by: the process DNA damage
Where:
  FA complex = complex of FAE (FANCE), FAG (FANCG), FAC (FANCC), FAF (FANCF), FAA (FANCA)
Leads to: step 2

Step 2. Transport
Reaction: FA complex [cytoplasm] => FA complex [nucleus]
Leads to: step 3

Step 3. Complex assembly
Reaction: FANCD2/ubiquitin {form 2} [cytoplasm] + FA complex [nucleus] => FA complex/FANCD2/ubiquitin [nucleus]
Where:
  FANCD2/ubiquitin {form 2} = complex of ubiquitin, FANCD2
  FA complex/FANCD2/ubiquitin = complex of ubiquitin, FAE (FANCE), FANCD2, FAG (FANCG), FAC (FANCC), FAF (FANCF), FAA (FANCA)
Leads to: DNA repair

Step 4. Complex assembly
Reaction: BARD1 + BRCA1 => BRCA1/BARD1
Where:
  BRCA1/BARD1 = complex of BRCA1, BARD1
Leads to: protein ubiquitination

Genes (8): BARD1, BRCA1, FANCA, FANCC, FANCD2, FANCE, FANCF, FANCG